Regulon: NrdR regulon
Species: Burkholderia cepacia AMMD
Database: RegPrecise 3
Biological process: Deoxyribonucleotide biosynthesis
Effector: Deoxyribonucleotides
Regulator family: NrdR
Regulator locus tag: Bamb_0684
Regulog: NrdR - Burkholderia
Regulator type: Transcription factor
Regulation mode: repressor
Size: 2 genes in 1 operons
Method: comparative genomics reconstruction; positions are relative to the first gene's start codon

Regulated operons:
Operon nrdA-nrdB
  Sites: CCACTATACTTGGTGC at -337 (score 5.7); GTACTAGATATAGTGT at -306 (score 5.3)
  nrdA (Bamb_0497): Ribonucleotide reductase of class Ia (aerobic), alpha subunit (EC 1.17.4.1)
  nrdB (Bamb_0498): Ribonucleotide reductase of class Ia (aerobic), beta subunit (EC 1.17.4.1)
